Reaction: 3-hydroxy-(7Z,10Z)-tetradecadienoyl-CoA (MNXM1091841) + NAD(+) (MNXM8) = 3-oxo-(7Z,10Z)-tetradecadienoyl-CoA (MNXM1091915) + NADH (MNXM10)
Not balanced or not checked.
Compounds:
- 3-hydroxy-(7Z,10Z)-tetradecadienoyl-CoA (MNXM1091841; biggM:3htd710coa)
- NAD(+) (MNXM8; chebi:57540), C21H26N7O14P2, charge -1, SMILES NC(=O)C1=CC=C[N+]([C@@H]2O[C@H](COP(=O)([O-])OP(=O)([O-])OC[C@H]3O[C@@H](N4C=NC5=C4N=CN=C5N)[C@H](O)[C@@H]3O)[C@@H](O)[C@H]2O)=C1
- 3-oxo-(7Z,10Z)-tetradecadienoyl-CoA (MNXM1091915; biggM:3otd710coa)
- NADH (MNXM10; chebi:57945), C21H27N7O14P2, charge -2, SMILES NC(=O)C1=CN([C@@H]2O[C@H](COP(=O)([O-])OP(=O)([O-])OC[C@H]3O[C@@H](N4C=NC5=C4N=CN=C5N)[C@H](O)[C@@H]3O)[C@@H](O)[C@H]2O)C=CC1

The same reaction in each source database:
- BiGG: H+ + Nicotinamide adenine dinucleotide - reduced + 3-oxo-(7Z,10Z)-tetradecadienoyl-CoA = Nicotinamide adenine dinucleotide + 3-hydroxy-(7Z,10Z)-tetradecadienoyl-CoA

Names: 3-hydroxacyl-CoA dehydrogenase (14:2 3-hydroxy-(7Z,10Z))

Source identifiers: BiGG HADH142_3H7Z10Z_m
MetaNetX MNXR158042
